Text mining of the figure suggests these Homo sapiens genes: BIN2

Caption: Crosstalk between signaling pathway of BR (C, red), JA (A, yellow), UV-B (B, blue), and auxin (D, green). (A,C) BR and JA: BES1 restricts the production of defensin (antimicrobial proteins) by repressing the expression defensin genes, PDF1.2a and PDF1.2b. BES1 also negatively regulates the production of glucosinolates (GS) by inhibiting the transcriptional activity of MYC2, repressing GS biosynthesis transcription factors (MYBs) and genes (CYP79B3 and UGT74B1). (B,C) BR and UV-B: UV-B activated UVR8 and represses the function of BES1-BIM1 complexes to reduce the expression of BR induced genes to balance growth and stress (UVR8 dependent pathway). UV-B also reduces BES1 expression allowing the expression of MYB11, MYB12, and MYB111 transcription factors critical for flavonol biosynthesis (UVR8 independent pathway). (C,D) BR and auxin: BZR1 reduces the abundance of PILS protein (ER localized) resulting in auxin’s nuclear accumulation. BES1 increases the abundance of PIN7 that involved in internal auxin flow in the embryo.
Paper: Updates on BES1/BZR1 Regulatory Networks Coordinating Plant Growth and Stress Responses. Alfredo Kono, et al. Front Plant Sci. 2020;11:617162. PMC7744466, F2
Pathway figure: Crosstalk between signaling pathway of BR (C, red), JA (A, yellow), UV-B (B, blue), and auxin (D, green)
